MNXR102202: reaction in the MetaNetX namespace

Reaction: CO2 + 2-Octaprenylphenol (5 repeating units) = 4-hydroxy-3-(all-trans-decaprenyl)benzoate
Not balanced or not checked.

The same reaction in each source database:
- BiGG OPHBDC6: CO2 CO2 + 2-Octaprenylphenol (5 repeating units) = H+ + 3 Hexaprenyl 4 hydroxybenzoate C37H53O3
